THC 4'-glucoside (cpd15113) in ModelSEED biochemistry

formula C21H22O10, charge 0, mass 434.0; SMILES O=C(/C=C/c1ccc(O)cc1)c1c(O)cc(O[C@@H]2O[C@H](CO)[C@@H](O)[C@H](O)[C@H]2O)cc1O; InChIKey ZYUSTWOCCKABCY-JSYAWONVSA-N

Synonyms: 2',4,4',6'-Tetrahydroxychalcone 4'-O-beta-D-glucoside; 2',4,4',6'-Tetrahydroxychalcone 4'-O-glucoside; 5-(beta-Dglucopyranosyloxy)-3-hydroxy-2-[(2E)-3-(4-hydroxyphenyl)prop-2-enoyl]phenolate; Chalconaringenin 4'-glucoside

KEGG C16407; ChEBI 77978

Formed in:
- Isosalipurpol => THC 4'-glucoside (rxn07796)
- UDP-glucose + Isosalipurpol => UDP + H+ + THC 4'-glucoside (rxn39882, EC 2.4.1.286)
Consumed in:
- O2 + THC 4'-glucoside => H2O + Aureusidin 6-O-glucoside (rxn07798, EC 1.21.3.6)